Ortholog: F420H2 dehydrogenase subunit K
KEGG ortholog K22166
Symbol: fpoK
EC: 1.5.98.3

## Functional classification
  KEGG Orthology (KO) > Not Included in Pathway or Brite > Unclassified: metabolism > Enzymes with EC numbers
  Enzymes > 1. Oxidoreductases > 1.5  Acting on the CH-NH group of donors > 1.5.98  With other, known, physiological acceptors > 1.5.98.3  coenzyme F420:methanophenazine dehydrogenase

## Cross-references
  COG: COG0713
  TC: 3.D.9.1

## References
  Baumer S et al. The F420H2 dehydrogenase from Methanosarcina mazei is a Redox-driven proton pump closely related to NADH dehydrogenases. J Biol Chem 275:17968-73 (2000) doi:10.1074/jbc.M000650200
